NLRC5: A Potential Target for Central Nervous System Disorders
NLRC5: A Potential Target for Central Nervous System Disorders. Lu Zhang, et al. Front Immunol. 2021;12:704989. PMC8250149, F3

Schematic representation of regulation of the PI3K/Akt and Wnt/β-catenin pathways involved in cancer progression by NLRC5 (1) NLRC5 promotes HCC progression via the AKT/VEGF-A signaling pathway. (2) NLRC5 mediates cell proliferation, invasion, and migration in HCC and ccRCC by activating c-Myc and cyclin D1, the key target genes of the Wnt/β-catenin signaling pathway.

Text mining of the figure suggests these Homo sapiens genes: VEGFA, CCND1, CTNNB1, NDUFA13, NLRC5
Text mining of the figure suggests these Mus musculus genes: Vegfa, Ccnd1, Ctnnb1, Nlrc5
